bacteriochlorophyllide g (cpd31422) in ModelSEED biochemistry

formula C35H32MgN4O5, charge -2, mass 612.967; SMILES C=CC1:C(C):C2:C:C3:[N]4->[Mg]56[N]:2:C:1:C:C1:[N]~5:C(:C:C2:C(C):C5:C(:C(:C:4[C@@H](CCC(=O)[O-])[C@@H]3C)C(C(=O)OC)C5=O):[N]:26)/C(=C/C)[C-]1C

MetaCyc CPD-18886

Formed in:
- 3-deacetyl-3-(1-hydroxyethyl)-bacteriochlorophyllide g <=> H2O + bacteriochlorophyllide g (rxn43361)
Consumed in:
- ADP + Phosphate + 2 Oxidized-ferredoxins + bacteriochlorophyllide g <=> H2O + ATP + Divinyl chlorophyllide a + 2 Reduced-ferredoxins (rxn45832, EC 1.3.7.14)